Cnot7 (MGI:MGI:1298230)
Organism: Mus musculus
Type: Gene Ontology causal activity model

Annotated activities:
- Cnot7 acts causally upstream of or within deadenylation-dependent decapping of nuclear-transcribed mRNA [mutant phenotype: PMID 18625844]
- Cnot7 acts causally upstream of or within positive regulation of transcription by RNA polymerase II [direct assay: PMID 7791755]
- Cnot7 acts causally upstream of or within nuclear-transcribed mRNA poly(A) tail shortening [mutant phenotype: PMID 18625844]
- Cnot7 acts causally upstream of or within P-body assembly [genetic interaction: PMID 18625844]
- Cnot7 has poly(A)-specific ribonuclease activity [mutant phenotype: PMID 18625844]
- Cnot7 has protein binding; input Noct [physical interaction: PMID 18625844]
- Cnot7 has protein binding; input Pan2 [physical interaction: PMID 18625844]
Other statements:
- Cnot7 (located in P-body) [direct assay: PMID 18625844]
- Cnot7 (located in cytoplasm) [direct assay: PMID 18625844]
- Cnot7 (located in nucleus) [direct assay: PMID 18625844]
- Cnot7 (part of CCR4-NOT complex) [physical interaction: PMID 7791755]